Serine/threonine-protein kinase DCLK1 (gene DCLK1, UniProt O15075, HMDBP01369, locus 13q13); also called Doublecortin domain-containing protein 3A, Doublecortin-like and CAM kinase-like 1, Doublecortin-like kinase 1

Organism: Homo sapiens
EC: 2.7.11.1
General function: Involved in intracellular signaling pathway
Specific function: Probable kinase that may be involved in a calcium- signaling pathway controlling neuronal migration in the developing brain. May also participate in functions of the mature nervous system
Domains: Pkinase (PF00069), DCX (PF03607)

Associated metabolites
Calcium

Gene Ontology
Function: protein serine/threonine kinase activity; protein kinase activity; atp binding; adenyl ribonucleotide binding; adenyl nucleotide binding; nucleoside binding; binding; catalytic activity; purine nucleoside binding; kinase activity; transferase activity, transferring phosphorus-containing groups; transferase activity
Process: protein amino acid phosphorylation; metabolic process; phosphorylation; signaling pathway; signaling; intracellular signaling pathway; phosphate metabolic process; phosphorus metabolic process; cellular metabolic process

References
PMID 14702039, PMID 15489334, PMID 19413330, PMID 15057823, PMID 17344846, PMID 9205841, PMID 16548883, PMID 9747029, PMID 10036192, PMID 10051403